Organism: Homo sapiens
Source: UniProt tissue, tissue

Members (18):
1. ABHD5, CCDC80, CCR10, FAP, FERMT1, FXN, IL17RE, KLHL24, KRTCAP2, LIMA1, NLRP1, OPN1SW, OPN3, OPTN, PERP, SASH1, SVEP1, TMEM176B

Category: Dermal fibroblasts